Grhl2 (MGI:MGI:2182543)
GO-CAM causal activity model. Organism: Mus musculus.

Annotated activities:
- Grhl2 has DNA binding [sequence alignment: PMID 12175488]
- Grhl2 has DNA-binding transcription factor activity [sequence alignment: PMID 12175488]
- Grhl2 has chromatin binding [direct assay: PMID 25758223]
- Grhl2 acts causally upstream of or within in utero embryonic development [mutant phenotype: PMID 21262862]
- Grhl2 acts causally upstream of or within camera-type eye development [mutant phenotype: PMID 21377456]
- Grhl2 acts causally upstream of or within face development [mutant phenotype: PMID 21377456]
- Grhl2 acts causally upstream of or within brain development [mutant phenotype: PMID 21377456]
- Grhl2 acts causally upstream of or within neural tube development (results in development of neural tube) [mutant phenotype: PMID 21377456]
- Grhl2 acts causally upstream of or within neural tube closure [mutant phenotype: PMID 21262862]
- Grhl2 acts causally upstream of or within embryonic cranial skeleton morphogenesis [mutant phenotype: PMID 21377456]
- Grhl2 acts causally upstream of or within multicellular organism growth [mutant phenotype: PMID 21377456]
- Grhl2 acts causally upstream of or within regulation of gene expression [mutant phenotype: PMID 21377456]
- Grhl2 acts causally upstream of or within respiratory tube development [mutant phenotype: PMID 21377456]
- Grhl2 acts causally upstream of or within embryonic organ development [mutant phenotype: PMID 21377456]
- Grhl2 acts causally upstream of or within lung lobe morphogenesis [mutant phenotype: PMID 21377456]
- Grhl2 acts causally upstream of or within cardiac ventricle morphogenesis [mutant phenotype: PMID 21377456]
- Grhl2 acts causally upstream of or within embryonic digit morphogenesis [mutant phenotype: PMID 21377456]
- Grhl2 acts causally upstream of or within regulation of DNA-templated transcription [sequence alignment: PMID 12175488]
- Grhl2 acts causally upstream of or within epithelial cell morphogenesis involved in placental branching (results in morphogenesis of chorioallantoic placenta) [mutant phenotype: PMID 25758223]